Thymidine Monophosphate
Mus musculus, Comparative Toxicogenomics Database, MeSH D013938

Interactions in context:
- IDH2 protein mutant form results in increased abundance of Thymidine Monophosphate (PMID 27469509)
- Triazines inhibits the reaction [IDH2 protein mutant form results in increased abundance of Thymidine Monophosphate] (PMID 27469509)
- [Fluorouracil results in decreased activity of TYMS protein] which results in decreased abundance of Thymidine Monophosphate (PMID 29258758)
